Long-chain-fatty-acid--CoA ligase (fadD, b1805, UniProt P69451); also called Long-chain acyl-CoA synthetase, Acyl-CoA synthetase

Organism: Escherichia coli K-12 MG1655
EC: 6.2.1.3
Location: Membrane; Peripheral membrane protein.
General function: Involved in catalytic activity
Specific function: Catalyzes the esterification, concomitant with transport, of exogenous long-chain fatty acids into metabolically active CoA thioesters for subsequent degradation or incorporation into phospholipids

Reactions
Adenosine triphosphate + Long-chain fatty acid + Coenzyme A <=> Adenosine monophosphate + Pyrophosphate + Acyl-CoA
Coenzyme A + a 2,3,4- saturated fatty acid + Adenosine triphosphate => Adenosine monophosphate + Pyrophosphate + a 2,3,4-saturated fatty acyl CoA

Metabolites
(2E)-Hexadecenoyl-CoA; (2E)-Tetradecenoyl-CoA; Adenosine monophosphate; Adenosine triphosphate; Caprylic acid; Coenzyme A; Decanoate (N-C10:0); Decanoyl-CoA (N-C10:0CoA); Dodecanoate (N-C12:0); Hexanoate (N-C6:0); Hexanoyl-CoA; Hydrogen ion; Lauroyl-CoA; Myristic acid; Octadecanoate (N-C18:0); Octadecenoate (N-C18:1); Octadecenoyl-CoA (N-C18:1CoA); Octanoyl-CoA; Palmitic acid; Palmitoleic acid; Palmityl-CoA; Pyrophosphate; Stearic acid; Stearoyl-CoA; tetradecanoate (n-C14:0); Tetradecanoyl-CoA; Tetradecenoate (N-C14:1); Vaccenic acid

Gene Ontology
Function: catalytic activity
Process: metabolic process

References
PMID 1460045, PMID 9278503, PMID 8107670, PMID 16738553, PMID 9097040, PMID 12034706